Pathway figure: Thrombocytopathy and endotheliopathy: crucial contributors to COVID-19 thromboinflammation
Paper: Thrombocytopathy and endotheliopathy: crucial contributors to COVID-19 thromboinflammation. Sean X. Gu, et al. Nat Rev Cardiol. 2020 Nov 19 :1-16. PMC7675396, Fig. 4
Possible Homo sapiens genes, matched automatically to the figure's text: TF, IL1B, TNF, ACE2, TFPI

Caption: a | The normal resting endothelium is crucial for maintaining vascular homeostasis through production of several anti-inflammatory and antithrombotic factors, including nitric oxide (NO), prostaglandin I2 (PGI2; also known as prostacyclin), thrombomodulin, activated protein C, tissue factor pathway inhibitor (TFPI) and antithrombin III (ATIII). b | In disease states, such as obesity and diabetes mellitus, increased oxidative stress with elevated intracellular levels of reactive oxygen species (ROS) can promote the production of pro-inflammatory cytokines (such as IL-1β, IL-6 and TNF), decrease the bioavailability of NO and PGI2 and induce endothelial cell apoptosis, leading to endothelial damage and dysfunction. Furthermore, the release of pro-inflammatory and prothrombotic factors (such as von Willebrand factor (vWF) and thrombin) can lead to vascular inflammation, platelet aggregation and thrombosis. Simultaneous invasion of the endothelium by severe acute respiratory syndrome coronavirus 2 (SARS-CoV-2) — the virus that causes coronavirus disease 2019 (COVID-19) — via the angiotensin-converting enzyme 2 (ACE2) receptor can exacerbate endothelial dysfunction and damage, further promoting vascular inflammation and thrombosis. The dashed arrows represent complex molecular signalling mechanisms that remain to be defined in the context of COVID-19. TF, tissue factor.
